MNXR163352: Na (+)Bile Acid Symporter Active Transport

Reaction: taurocholate [side 1] + Na(+) [side 1] = taurocholate [side 2] + Na(+) [side 2]
Mass and charge balanced. Transport between compartments.

The same reaction in each source database:
- BiGG r1015 (Na (+)Bile Acid Symporter Active Transport): Sodium [cytosol] + Taurocholic acid C26H45NO7S [cytosol] = Sodium [extracellular] + Taurocholic acid C26H45NO7S [extracellular]
- VMH r1015: Sodium [extracellular] + taurocholate [extracellular] => Sodium [cytosol] + taurocholate [cytosol]
